Ubiquitin-protein ligase (UBE2N, UBE2V2/MMS2)

Organism: Homo sapiens

Subunits
Ubiquitin-conjugating enzyme E2 N (UBE2N, UniProt P61088), EC 6.3.2.19. The UBE2V1-UBE2N and UBE2V2-UBE2N heterodimers catalyze the synthesis of non-canonical 'Lys-63'-linked polyubiquitin chains. This type of polyubiquitination does not lead to protein degradation by the proteasome. Mediates transcriptional activation of target genes. Plays a role in the control of progress through the cell cycle and differentiation. Plays a role in the error-free DNA repair pathway and contributes to the survival of cells after DNA damage. Acts together with the E3 ligases, HLTF and SHPRH, in the 'Lys-63'-linked poly-ubiquitination of PCNA upon genotoxic stress, which is required for DNA repair. Appears to act together with E3 ligase RNF5 in the 'Lys-63'-linked polyubiquitination of JKAMP thereby regulating JKAMP function by decreasing its association with components of the proteasome and ERAD. Promotes TRIM5 capsid-specific restriction activity and the UBE2V1-UBE2N heterodimer acts in concert with TRIM5 to generate 'Lys-63'-linked polyubiquitin chains which activate the MAP3K7/TAK1 complex which in turn results in the induction and expression of NF-kappa-B and MAPK-responsive inflammatory genes (By similarity).
Ubiquitin-conjugating enzyme E2 variant 1 (UBE2V1, UniProt Q13404). Has no ubiquitin ligase activity on its own. The UBE2V1-UBE2N heterodimer catalyzes the synthesis of non-canonical poly-ubiquitin chains that are linked through Lys-63. This type of poly-ubiquitination activates IKK and does not seem to involve protein degradation by the proteasome. Plays a role in the activation of NF-kappa-B mediated by IL1B, TNF, TRAF6 and TRAF2. Mediates transcriptional activation of target genes. Plays a role in the control of progress through the cell cycle and differentiation. Plays a role in the error-free DNA repair pathway and contributes to the survival of cells after DNA damage. Promotes TRIM5 capsid-specific restriction activity and the UBE2V1-UBE2N heterodimer acts in concert with TRIM5 to generate 'Lys-63'-linked polyubiquitin chains which activate the MAP3K7/TAK1 complex which in turn results in the induction and expression of NF-kappa-B and MAPK-responsive inflammatory genes.